Co-activation;TF Binding: TF co-factor binding;TF Gene;Transactivation
Organism: Homo sapiens
Source: Lambert2018, tfcat annot

Members (2):
NOTCH3, SERTAD1